Serine/threonine-protein kinase pim-2 (gene PIM2, UniProt Q9P1W9, HMDBP01279); also called Pim-2h

Organism: Homo sapiens
Type: enzyme
EC: 2.7.11.1
General function: Involved in protein kinase activity
Specific function: Promotes cell survival in response to a variety of proliferative signals via positive regulation of the I-kappaB kinase/NF-kappaB cascade; this process requires phosphorylation of MAP3K8/COT. Prevents apoptosis induced by growth factor withdrawal via inhibition of caspase-3 activation, and via phosphorylation of pro-apoptotic proteins. Inhibits BAD-induced cell death via phosphorylation of BAD. PIM2-mediated cell survival is glucose- dependent but independent of several AKT regulators such as PI3K, HSP-90 and TOR, indicating that PIM2 and PI3K/AKT/TOR function via distinct pathways. Involved in the positive regulation of chondrocyte survival and autophagy in the epiphyseal growth plate
Domains: Pkinase (PF00069)

Associated metabolites:
Adenosine triphosphate; ADP

Gene Ontology:
Function: protein kinase activity; protein serine/threonine kinase activity; atp binding; adenyl ribonucleotide binding; adenyl nucleotide binding; purine nucleoside binding; nucleoside binding; kinase activity; transferase activity, transferring phosphorus-containing groups; transferase activity; catalytic activity; binding
Process: protein amino acid phosphorylation; phosphorylation; phosphate metabolic process; phosphorus metabolic process; cellular metabolic process; metabolic process

References:
PMID 15489334, PMID 17287340, PMID 17344846, PMID 16548883, PMID 9804974, PMID 18675992